MNXR204807: reaction in the MetaNetX namespace

Reaction: beta-L-fucose 1-phosphate (MNXM1555989) = (S)-lactaldehyde (MNXM732880) + dihydroxyacetone phosphate (MNXM77)
Mass and charge balanced.
Compounds:
- beta-L-fucose 1-phosphate (MNXM1555989; hmdb:HMDB0304542), C6H11O8P, charge -2, SMILES CC1OC(OP(=O)([O-])[O-])C(O)C(O)C1O
- (S)-lactaldehyde (MNXM732880; chebi:18041), C3H6O2, charge 0, SMILES C[C@H](O)C=O
- dihydroxyacetone phosphate (MNXM77; chebi:57642), C3H5O6P, charge -2, SMILES O=C(CO)COP(=O)([O-])[O-]

The same reaction in each source database:
- VMH FCLPA: L-Fuculose 1-phosphate => (S)-lactaldehyde + Dihydroxyacetone phosphate
